Possible Homo sapiens genes, matched automatically to the figure's text: MT-ND2, MYB, COMT, PRX

Caption: The proposed regulatory network involved in lignin biosynthesis pathway in moso bamboo. The green circles represent the enzyme genes, and blue and yellow circles represent TFs and miRNAs associated with the enzyme genes in regulating the lignin biosynthesis pathway. The green and blue lines represent positive and negative regulation, respectively.
Paper: A regulatory network driving shoot lignification in rapidly growing bamboo. Kebin Yang, et al. Plant Physiol. 2021 Oct;187(2):900-916. PMC8491019, F5
Pathway figure: Regulatory network driving shoot lignification in rapidly growing bamboo
